MNXR171925: reaction in the MetaNetX namespace

Reaction: acetyl-CoA (MNXM1104266) + 3 malonyl-CoA (MNXM1106093) + 3 H(+) (MNXM1) = 3 CO2 (MNXM13) + tetraacetate lactone (MNXM683477) + 4 CoA (MNXM727276)
Mass and charge balanced.

The same reaction in each source database:
- Rhea 63064: 3 malonyl-CoA + acetyl-CoA + 3 H(+) = tetraacetate lactone + 3 CO2 + 4 CoA
